ASXL2-PPARG complex
Homo sapiens, CORUM

PPARG interacts with ASXL2 in a ligand(rosiglitazone)-dependent manner. Rosiglitazone-induced transcriptional activity of PPARG is negatively regulated by ASXL1 but positively regulated by ASXL2. Data suggest that the ASXL1-PPARG complex and the ASXL2-PPARG complex fine-tune adipogenesis via differential regulation of PPARG in vivo.

Functions: nucleus; cellular response to hormone stimulus; positive regulation of DNA-templated transcription
Drugs: Using luciferase reporter gene experiments in HEK293 cells, it was shown that rosiglitazone increases the activity of the ASXL2-PPARG complex (PMID: 21047783).
Cell line: HEK293 cells
Purification: coimmunoprecipitation; gst pull down
Reference: PMID 21047783

Subunits (2):
- ASXL2 (ASXL transcriptional regulator 2): Putative Polycomb group protein ASXL2
- PPARG (peroxisome proliferator activated receptor gamma): Peroxisome proliferator-activated receptor gamma
